clavatol (cpd39704) in ModelSEED biochemistry

formula C10H12O3, charge 0; SMILES CC(=O)c1cc(C)c(O)c(C)c1O; InChIKey AMZNYVFIWCPUAY-UHFFFAOYSA-N

Synonyms: 2',4'-dihydroxy-3',5'-dimethylacetophenone

ChEBI 188925

Formed in:
- 2 S-Adenosyl-L-methionine + Acetyl-CoA + 3 H+ + 3 Malonyl-CoA + Donor-H2 <=> H2O + 4 CoA + 3 CO2 + 2 S-Adenosyl-homocysteine + Sulfur-Acceptors + clavatol (rxn56849)
Consumed in:
- O2 + 2-Oxoglutarate + clavatol => CO2 + Succinate + hydroxyclavatol (rxn56850)